Relations of Homo sapiens SNORD3C in Comparative Toxicogenomics Database, through Pathway Commons

SNORD3C is affected by 5-aza-2'-deoxycytidine [PMID 23300844]; Lactic Acid [PMID 30851411]; cisplatin [PMID 23300844]; doxorubicin [PMID 29803840]; perfluorononanoic acid [PMID 32588087]; temozolomide [PMID 31758290]; thapsigargin [PMID 29453283].